Organism: Escherichia coli K-12

## Subunits
Maltose/maltodextrin import ATP-binding protein MalK (malK, UniProt P68187), 2 copies, EC 3.6.3.19. Involved in nucleotide binding. Part of the ABC transporter complex MalEFGK involved in maltose/maltodextrin import. Responsible for energy coupling to the transport system.
Maltose transport system permease protein malF (malF, UniProt P02916). Involved in transporter activity. Part of the binding-protein-dependent transport system for maltose; probably responsible for the translocation of the substrate across the membrane.
Maltose transport system permease protein malG (malG, UniProt P68183). Involved in transporter activity. Part of the binding-protein-dependent transport system for maltose; probably responsible for the translocation of the substrate across the membrane.
Maltose-binding periplasmic protein (malE, UniProt P0AEX9). Involved in maltose transmembrane transporter activity. Involved in the high-affinity maltose membrane transport system malEFGK. Initial receptor for the active transport of and chemotaxis toward maltooligosaccharides.

## Transport
Maltotetraose [Periplasmic Space] + Adenosine triphosphate [Cytosol] + Water [Cytosol] => Maltotetraose [Cytosol] + Phosphate [Cytosol] + Hydrogen Ion [Cytosol] + Adenosine diphosphate [Cytosol]; enzyme in Inner Membrane
Maltotriose [Periplasmic Space] + Adenosine triphosphate [Cytosol] + Water [Cytosol] => Adenosine diphosphate [Cytosol] + Phosphate [Cytosol] + Hydrogen Ion [Cytosol] + Maltotriose [Cytosol]; enzyme in Inner Membrane
D-Maltose [Periplasmic Space] + Adenosine triphosphate [Cytosol] + Water [Cytosol] => D-Maltose [Cytosol] + Phosphate [Cytosol] + Hydrogen Ion [Cytosol] + Adenosine diphosphate [Cytosol]; enzyme in Inner Membrane

Enzyme or complex: maltose ABC transporter